Biosynthetic pathway of ergothioneine in mycobacteria
A Review of Novel Antioxidant Ergothioneine: Biosynthesis Pathways, Production, Function and Food Applications. Haijing Zhang, et al. Foods. 2025 May;14(9). PMC12071650, F1

Biosynthetic pathway of ergothioneine in mycobacteria. (A) The bacterial pathway of aerobic synthesis pathway. (B) The fungal pathway of the aerobic synthesis pathway. (C) The anaerobic synthesis pathway
